Feist2014 - Geobacter metallireducens GS-15 metabolism (BioModels MODEL2204190002): Reactions with no subsystem
Organism: Geobacter metallireducens
3 reactions and 3 genes.

1. Geobacter metallireducens biomass objective function (iAF987) - WT - with 79.20 GAM estimate (Gm_biomass_GS15_WT_79p20M)
   0.000223 10-Formyltetrahydrofolate [cytosol] + 0.000223 2-Demethylmenaquinol 8 [cytosol] + 2.5e-05 [2Fe-2S] iron-sulfur cluster [cytosol] + 0.000248 [4Fe-4S] iron-sulfur cluster [cytosol] + 0.000223 5-Methyltetrahydrofolate [cytosol] + 0.000279 Acetyl-CoA [cytosol] + 0.000223 Adenosylcobalamin [cytosol] + 0.49649 L-Alanine [cytosol] + 0.000223 S-Adenosyl-L-methionine [cytosol] + 0.28589 L-Arginine [cytosol] + 0.23298 L-Asparagine [cytosol] + 0.23298 L-Aspartate [cytosol] + 79.2987 ATP [cytosol] + 0.000116 bis-molybdopterin guanine dinucleotide [cytosol] + 2e-06 Biotin [cytosol] + 0.004954 Calcium [cytosol] + 0.000223 chorismate [cytosol] + 0.004954 Chloride [cytosol] + 0.000168 CoA [cytosol] + 2.4e-05 Co2+ [cytosol] + 0.075407 CTP [cytosol] + 0.000675 Cu2+ [cytosol] + 0.088513 L-Cysteine [cytosol] + 0.032312 dATP [cytosol] + 0.047392 dCTP [cytosol] + 0.047392 dGTP [cytosol] + 0.032312 dTTP [cytosol] + 0.000223 FAD [cytosol] + 0.013822 Fe2+ [cytosol] + 0.254349 L-Glutamine [cytosol] + 0.254349 L-Glutamate [cytosol] + 0.592125 Glycine [cytosol] + 0.185024 Glycogen [cytosol] + 0.121489 GTP [cytosol] + 74.0306 H2O [cytosol] + 0.000223 Heme O [cytosol] + 0.091566 L-Histidine [cytosol] + 0.2808 L-Isoleucine [cytosol] + 0.18579 potassium [cytosol] + 0.43545 L-Leucine [cytosol] + 0.33167 L-Lysine [cytosol] + 3.1e-05 Malonyl-CoA [cytosol] + 0.14854 L-Methionine [cytosol] + 0.008257 magnesium [cytosol] + 0.000223 5,10-Methylenetetrahydrofolate [cytosol] + 0.000658 Mn2+ [cytosol] + 7e-06 Molybdate [cytosol] + 7e-06 molybdopterin guanine dinucleotide [cytosol] + 0.000223 Menaquinol 8 [cytosol] + 0.001787 NAD+ [cytosol] + 4.5e-05 NADH [cytosol] + 0.000112 NADP+ [cytosol] + 0.000335 NADPH [cytosol] + 0.012386 Ammonium [cytosol] + 0.000307 nickel [cytosol] + 0.005125 phosphatidylethanolamine (ditetradecanoyl, n-C14:0) [cytosol] + 0.015467 phosphatidylethanolamine (dihexadecanoyl, n-C16:0) [cytosol] + 0.022649 phosphatidylethanolamine (dihexadec-9enoyl, n-C16:1) [cytosol] + 0.002327 phosphatidylethanolamine (dioctadec-11-enoyl, n-C18:1) [cytosol] + 0.002372 Phosphatidylglycerol (ditetradecanoyl, n-C14:0) [cytosol] + 0.007159 Phosphatidylglycerol (dihexadecanoyl, n-C16:0) [cytosol] + 0.010483 Phosphatidylglycerol (dihexadec-9-enoyl, n-C16:1) [cytosol] + 0.000357 Phosphatidylglycerol (dioctadec-11-enoyl, n-C18:1) [cytosol] + 0.179062 L-Phenylalanine [cytosol] + 0.000223 Protoheme [cytosol] + 0.213653 L-Proline [cytosol] + 0.030683 Putrescine [cytosol] + 0.000223 Pyridoxal 5'-phosphate [cytosol] + 0.000223 Riboflavin [cytosol] + 0.208566 L-Serine [cytosol] + 0.000223 Siroheme [cytosol] + 0.004129 Sulfate [cytosol] + 0.00607 Spermidine [cytosol] + 9.8e-05 Succinyl-CoA [cytosol] + 0.000223 5,6,7,8-Tetrahydrofolate [cytosol] + 0.000223 Thiamine diphosphate [cytosol] + 0.245193 L-Threonine [cytosol] + 0.054939 L-Tryptophan [cytosol] + 0.13328 L-Tyrosine [cytosol] + 5.5e-05 Undecaprenyl diphosphate [cytosol] + 0.081392 UTP [cytosol] + 0.408993 L-Valine [cytosol] + 0.000325 Zinc [cytosol] + 0.013207 4-Amino-4-deoxy-L-arabinose modified core oligosaccharide lipid A (G. metallireducens, variant 1) [extra-organism] + 0.00122 cardiolipin (tetratetradecanoyl, n-C14:0) [periplasm] + 0.003683 cardiolipin (tetrahexadecanoyl, n-C16:0) [periplasm] + 0.005393 cardiolipin (tetrahexadec-9-enoyl, n-C16:1) [periplasm] + 0.000215 cardiolipin (tetraoctadec-11-enoyl, n-C18:1) [periplasm] + 0.001614 two linked disacharide tripeptide murein units (uncrosslinked, middle of chain) [periplasm] + 0.000726 two disacharide linked murein units, tripeptide crosslinked tetrapeptide (A2pm->D-ala) (middle of chain) [periplasm] + 0.006457 two linked disacharide tetrapeptide murein units (uncrosslinked, middle of chain) [periplasm] + 0.006538 two disacharide linked murein units, tetrapeptide corsslinked tetrapeptide (A2pm->D-ala) (middle of chain) [periplasm] + 0.000807 three disacharide linked murein units (tetrapeptide crosslinked tetrapeptide (A2pm->D-ala) & tetrapeptide corsslinked tetrapeptide (A2pm->D-ala)) (middle of chain) [periplasm] + 0.013178 phosphatidylethanolamine (ditetradecanoyl, n-C14:0) [periplasm] + 0.039773 phosphatidylethanolamine (dihexadecanoyl, n-C16:0) [periplasm] + 0.058241 phosphatidylethanolamine (dihexadec-9enoyl, n-C16:1) [periplasm] + 0.000905 phosphatidylethanolamine (dioctadec-11-enoyl, n-C18:1) [periplasm] + 0.002021 Phosphatidylglycerol (ditetradecanoyl, n-C14:0) [periplasm] + 0.006098 Phosphatidylglycerol (dihexadecanoyl, n-C16:0) [periplasm] + 0.00893 Phosphatidylglycerol (dihexadec-9-enoyl, n-C16:1) [periplasm] + 0.000419 Phosphatidylglycerol (dioctadec-11-enoyl, n-C18:1) [periplasm] => 79.2 ADP [cytosol] + 79.2 H+ [cytosol] + 79.1959 Phosphate [cytosol] + 0.536443 Diphosphate [cytosol]

2. Geobacter metallireducens biomass objective function (iAF987) - core - with 79.20 GAM estimate (Gm_biomass_GS15_core_79p20M)
   0.000223 10-Formyltetrahydrofolate [cytosol] + 2.5e-05 [2Fe-2S] iron-sulfur cluster [cytosol] + 0.00025 [4Fe-4S] iron-sulfur cluster [cytosol] + 0.5142 L-Alanine [cytosol] + 0.000223 S-Adenosyl-L-methionine [cytosol] + 0.2961 L-Arginine [cytosol] + 0.2413 L-Asparagine [cytosol] + 0.2413 L-Aspartate [cytosol] + 79.3028 ATP [cytosol] + 2e-06 Biotin [cytosol] + 0.005048 Calcium [cytosol] + 0.005048 Chloride [cytosol] + 0.000168 CoA [cytosol] + 2.4e-05 Co2+ [cytosol] + 0.0785 CTP [cytosol] + 0.000687 Cu2+ [cytosol] + 0.09168 L-Cysteine [cytosol] + 0.03363 dATP [cytosol] + 0.04933 dCTP [cytosol] + 0.04933 dGTP [cytosol] + 0.03363 dTTP [cytosol] + 0.000223 FAD [cytosol] + 0.014083 Fe2+ [cytosol] + 0.2634 L-Glutamine [cytosol] + 0.2634 L-Glutamate [cytosol] + 0.6133 Glycine [cytosol] + 0.1265 GTP [cytosol] + 73.846 H2O [cytosol] + 0.09484 L-Histidine [cytosol] + 0.2908 L-Isoleucine [cytosol] + 0.1893 potassium [cytosol] + 0.451 L-Leucine [cytosol] + 0.3435 L-Lysine [cytosol] + 0.1538 L-Methionine [cytosol] + 0.008413 magnesium [cytosol] + 0.000223 5,10-Methylenetetrahydrofolate [cytosol] + 0.00067 Mn2+ [cytosol] + 7e-06 Molybdate [cytosol] + 7e-06 molybdopterin guanine dinucleotide [cytosol] + 0.000223 Menaquinol 8 [cytosol] + 0.001787 NAD+ [cytosol] + 0.000112 NADP+ [cytosol] + 0.01262 Ammonium [cytosol] + 0.000313 nickel [cytosol] + 0.03673 phosphatidylethanolamine (dihexadecanoyl, n-C16:0) [cytosol] + 0.04192 phosphatidylethanolamine (dihexadec-9enoyl, n-C16:1) [cytosol] + 0.1855 L-Phenylalanine [cytosol] + 0.000223 Protoheme [cytosol] + 0.2213 L-Proline [cytosol] + 0.000223 Pyridoxal 5'-phosphate [cytosol] + 0.000223 Riboflavin [cytosol] + 0.216 L-Serine [cytosol] + 0.000223 Siroheme [cytosol] + 0.004206 Sulfate [cytosol] + 0.000223 5,6,7,8-Tetrahydrofolate [cytosol] + 0.000223 Thiamine diphosphate [cytosol] + 0.2539 L-Threonine [cytosol] + 0.0569 L-Tryptophan [cytosol] + 0.138 L-Tyrosine [cytosol] + 5.5e-05 Undecaprenyl diphosphate [cytosol] + 0.08473 UTP [cytosol] + 0.4236 L-Valine [cytosol] + 0.000331 Zinc [cytosol] + 0.02337 KDO(2)-lipid IV(A) [extra-organism] + 0.01638 two disacharide linked murein units, pentapeptide crosslinked tetrapeptide (A2pm->D-ala) (middle of chain) [periplasm] + 0.06821 phosphatidylethanolamine (dihexadecanoyl, n-C16:0) [periplasm] + 0.07785 phosphatidylethanolamine (dihexadec-9enoyl, n-C16:1) [periplasm] => 79.2 ADP [cytosol] + 79.2 H+ [cytosol] + 79.1958 Phosphate [cytosol] + 0.5584 Diphosphate [cytosol] Closed in the default model.

3. dihydrolipoamide dehydrogenase (LPD5)
   dihydrolipoyl carrier protein LarG + NAD+ => H+ + lipoyl carrier protein LarG + NADH  (cytosol)
   Genes: (Gmet_0985 and Gmet_2764) or (Gmet_0985 and Gmet_1896)

Genes: Gmet_0985, Gmet_2764, Gmet_1896